tubulin N-terminal N-acetyltransferase NAT9
Rhea reaction RHEA:69607

Enzyme classification: EC 2.3.1.308, tubulin N-terminal N-acetyltransferase NAT9
Equation: N-terminal L-methionyl-[tubulin] + acetyl-CoA = N-terminal N(alpha)-acetyl-L-methionyl-[tubulin] + CoA + H(+)
Left side:
- N-terminal L-methionyl-[tubulin]: GENERIC:17729; reactive part N-terminal L-methionine residue (CHEBI:64731)
- acetyl-CoA [acetyl-CoA(4−)]: CHEBI:57288; formula C23H34N7O17P3S, charge -4; SMILES CC(=O)SCCNC(=O)CCNC(=O)[C@H](O)C(C)(C)COP(=O)([O-])OP(=O)([O-])OC[C@H]1O[C@@H](n2cnc3c(N)ncnc32)[C@H](O)[C@@H]1OP(=O)([O-])[O-]
Right side:
- N-terminal N(alpha)-acetyl-L-methionyl-[tubulin]: GENERIC:17730; reactive part N-terminal N(alpha)-acetyl-L-methionine residue (CHEBI:133414)
- CoA [coenzyme A(4−)]: CHEBI:57287; formula C21H32N7O16P3S, charge -4; SMILES CC(C)(COP(=O)([O-])OP(=O)([O-])OC[C@H]1O[C@@H](n2cnc3c(N)ncnc32)[C@H](O)[C@@H]1OP(=O)([O-])[O-])[C@@H](O)C(=O)NCCC(=O)NCCS
- H(+) [hydron]: CHEBI:15378; formula H, charge 1; SMILES [H+]
Reaction SMILES (left to right): *C(=O)[C@@H]([NH3+])CCSC.CC(=O)SCCNC(=O)CCNC(=O)[C@H](O)C(C)(C)COP(=O)([O-])OP(=O)([O-])OC[C@H]1O[C@@H](N2C=NC3=C2N=CN=C3N)[C@H](O)[C@@H]1OP(=O)([O-])[O-]>>*C(=O)[C@H](CCSC)NC(C)=O.CC(C)(COP(=O)([O-])OP(=O)([O-])OC[C@H]1O[C@@H](N2C=NC3=C2N=CN=C3N)[C@H](O)[C@@H]1OP(=O)([O-])[O-])[C@@H](O)C(=O)NCCC(=O)NCCS.[H+]
Status: approved, chemically balanced.
Gene Ontology function: GO:0120519 tubulin N-terminal-methionine acetyltransferase activity
Cross-references: MetaCyc RXN-22633; KEGG R12978

Enzymes curated in Swiss-Prot (3 proteins, 3 organisms):
- Drosophila melanogaster (Fruit fly): Mnat9, Alpha/beta-tubulin-N-acetyltransferase 9 (Q9V9V9; experimental; PMID:33479178)
- Homo sapiens (Human): NAT9, Alpha/beta-tubulin-N-acetyltransferase 9 (Q9BTE0; experimental; PMID:33479178)
- Mus musculus (Mouse): Nat9, Alpha/beta-tubulin-N-acetyltransferase 9 (Q3UG98; by similarity)

Literature: PMID:33479178
